MNXR120911: reaction in the MetaNetX namespace

Reaction: diphosphate + (31R)-8-ethyl-12-methylbacteriochlorophyll d = (2E,6E)-farnesyl diphosphate + (31R)-8-ethyl-12-methylbacteriochlorophyllide d + H(+)
Mass and charge balanced.
Compounds:
- diphosphate (MNXM11; chebi:33019), HO7P2, charge -3, SMILES [H]OP(=O)([O-])OP(=O)([O-])[O-]
- (31R)-8-ethyl-12-methylbacteriochlorophyll d (MNXM165290; metacycM:CPD-18850), C48H57MgN4O4, charge -1, SMILES CCC1=C(C)C2=CC3=C([C@@H](C)O)C(C)=C4C=C5[C@@H](C)[C@H](CCC(=O)OC/C=C(\C)CC/C=C(\C)CCC=C(C)C)C6=N5~[Mg]5(N43)N3C(=CC1=N2~5)C(C)=C1C(=O)[CH-]C6=C13
- (2E,6E)-farnesyl diphosphate (MNXM1363833; chebi:175763), C15H25O7P2, charge -3, SMILES CC(C)=CCC/C(C)=C/CC/C(C)=C/COP(=O)([O-])OP(=O)([O-])[O-]
- (31R)-8-ethyl-12-methylbacteriochlorophyllide d (MNXM163623; metacycM:CPD-18849), C33H32MgN4O4, charge -2, SMILES CCC1=C(C)C2=CC3=C([C@@H](C)O)C(C)=C4C=C5[C@@H](C)[C@H](CCC(=O)[O-])C6=N5~[Mg]5(N43)N3C(=CC1=N2~5)C(C)=C1C(=O)[CH-]C6=C13
- H(+) (MNXM1; mnx:PROTON), H, charge 1, SMILES [H+]
EC numbers: 2.5.1.bl

The same reaction in each source database:
- MetaCyc RXN-17437: (31R)-8-ethyl-12-methylbacteriochlorophyllide d + (2E,6E)-farnesyl diphosphate + H+ => (31R)-8-ethyl-12-methylbacteriochlorophyll d + diphosphate
